Candidate Caenorhabditis elegans genes, from OCR of the figure and alias matching: egl-10, eat-16, unc-73, egl-8, acy-1, pde-4, rho-1, dgk-1, kin-2, pkc-1, unc-13, kin-1

Caption: Schematic representation of the Gαq and Gαs pathways that regulate neurotransmitter secretion in C. elegans. Gαq signaling causes increased DAG levels, whereas the Gαs pathway causes increased cAMP levels. C. elegans protein names are shown in uppercase letters and mammalian homolog names are shown in parentheses. The blue box surrounds the Gαq pathway and the red box surrounds the Gαs pathway. Proteins labeled in blue inhibit neurotransmitter release and those in green promote release. Lines ending in arrows are positive regulation; lines ending in balls are negative regulation. Figure modeled after .
Paper: Distinct Mechanisms Underlie Quiescence during Two Caenorhabditis elegans Sleep-Like States. Nicholas F. Trojanowski, et al. J Neurosci. 2015 Oct 28;35(43):14571-14584. PMC4623228, F2
Pathway figure: The GAq and GAs pathways that regulate neurotransmitter secretion in C
